Compound: Pelargonidin 3-O-3'',6''-O-dimalonylglucoside
KEGG compound C16288

## Properties
- Formula: C27H25O16
- Exact mass: 605.1143
- Mol weight: 605.4778

## Reactions
- Pelargonidin 3-O-(6-O-malonyl-beta-D-glucoside) + Malonyl-CoA <=> Pelargonidin 3-O-3'',6''-O-dimalonylglucoside + CoA (R07884, EC 2.3.1.-)

## Pathways
- Anthocyanin biosynthesis (map00942)

## Classification
- Lipids > PK  Polyketides > PK12 Flavonoids > PK1201 Anthocyanidins
- Phytochemical compounds > Flavonoids > Flavonoids > Anthocyanidins and anthocyanins
- Glycosides > O-glycosides > Anthocyanin glycosides > Glycosylated pelargonidin

## Cross-references
- PubChem: 47205596
- ChEBI: 80424
- NIKKAJI: J2.799.375C
